MNXR133760: UMP/CMP kinase

Reaction: CMP (MNXM1103302) + ATP (MNXM3) = ADP (MNXM40333) + CDP
Not balanced or not checked.
Compounds:
- CMP (MNXM1103302; chebi:60377), C9H12N3O8P, charge -2, SMILES NC1=NC(=O)N([C@@H]2O[C@H](COP(=O)([O-])[O-])[C@@H](O)[C@H]2O)C=C1
- ATP (MNXM3; chebi:30616), C10H12N5O13P3, charge -4, SMILES NC1=NC=NC2=C1N=CN2[C@@H]1O[C@H](COP(=O)([O-])OP(=O)([O-])OP(=O)([O-])[O-])[C@@H](O)[C@H]1O
- ADP (MNXM40333; chebi:456216), C10H12N5O10P2, charge -3, SMILES NC1=NC=NC2=C1N=CN2[C@@H]1O[C@H](COP(=O)([O-])OP(=O)([O-])[O-])[C@@H](O)[C@H]1O
- CDP (named as in the source reaction)
EC numbers: 2.7.4.14 (UMP/CMP kinase); 2.7.4.25 ((d)CMP kinase); 2.7.4.4 (nucleoside-phosphate kinase); 2.7.4.8 (guanylate kinase)

The same reaction in each source database:
- SABIO-RK 83: ATP + CMP = ADP + CDP
